dnajb1b (ZFIN:ZDB-GENE-030131-5455)
Organism: Danio rerio
Type: Gene Ontology causal activity model

Annotated activities:
- dnajb1b acts causally upstream of or within lens development in camera-type eye [mutant phenotype: PMID 27218149]